Pathway: urate degradation
Organism: Danio rerio (Zebrafish) (Brachydanio rerio)

Class: Purine metabolism

Member: Ureidoglycolate lyase, gene ugl, UniProt A0A0R4IAX5, EC 4.3.2.3
  (S)-ureidoglycolate => urea + glyoxylate [RHEA:11304] PMID:37043529
  Location: Peroxisome matrix
  Evidence for the pathway: experimental (PMID:37043529)

Sub-pathway: (S)-allantoin from urate
Step 1 of 3: Uricase, gene uox, UniProt Q6DG85, EC 1.7.3.3
  urate + O2 + H2O = 5-hydroxyisourate + H2O2 [RHEA:21368] PMID:27922051
  Regulation: Competitively inhibited by xanthine.
  Location: Peroxisome
  Evidence for the pathway: experimental (PMID:27922051)
Step 2 of 3: 5-hydroxyisourate hydrolase, gene urah, UniProt Q06S87, EC 3.5.2.17
  5-hydroxyisourate + H2O = 5-hydroxy-2-oxo-4-ureido-2,5-dihydro-1H-imidazole-5-carboxylate + H(+) [RHEA:23736] PMID:16952372
  Location: Peroxisome
Step 3 of 3: 2-oxo-4-hydroxy-4-carboxy-5-ureidoimidazoline decarboxylase, gene urad, UniProt A1L259, EC 4.1.1.97
  5-hydroxy-2-oxo-4-ureido-2,5-dihydro-1H-imidazole-5-carboxylate + H(+) => (S)-allantoin + CO2 [RHEA:26301] PMID:17428786
  Location: Peroxisome
